PH-EPS modulates the activation of RAW264.7 cells through the TLR4(Dectin-1)/NFKB/MAPK pathway
Exopolysaccharide from Paecilomyces lilacinus modulates macrophage activities through the TLR4/NF-κB/MAPK pathway. Chao He, et al. Mol Med Rep. 2019 Dec;20(6):4943-4952. PMC6854591, Figure 8

PH-EPS modulates the activation of RAW264.7 cells through the TLR4(Dectin-1)/NF-κB/MAPK pathway. PH-EPS binds to TLR4 and Dectin-1, which further activate the NF-κB and MAPK signaling pathways, respectively, resulting in the enhanced production of NO, and secretion of the proinflammation cytokines TNF-α and IL-1β. PH-EPS, exopolysaccharides derived from the fungus Paecilomyces lilacinus PH0016; TLR, Toll-like receptor; NF, nuclear factor; MAPK, mitogen-activated protein kinase; NO, nitric oxide; TNF, tumor necrosis factor; IL, interleukin.

Candidate Homo sapiens genes, from OCR of the figure and alias matching: TIRAP, MYD88, TNF
